Pathway figure: Fungal perylenequinones
Paper: Fungal perylenequinones. Afra Khiralla, et al. Mycol Prog. 2022;21(3):38. PMC8977438, F4

Caption: Proposed biosynthetic pathway for three perylenequinones of class B: cercosporin (30), elsinochrome A (45), and hypocrellin (50). Modified from Hu et al. ()
